Reaction: adenosine 3',5'-bisphosphate + Chondroitin 4,6-bissulfate trisaccharide = 3'-phosphoadenylyl sulfate + Chondroitin 4-sulfate trisaccharide
Not balanced or not checked.
Compounds:
- adenosine 3',5'-bisphosphate (MNXM1103458; chebi:58343), C10H11N5O10P2, charge -4, SMILES NC1=NC=NC2=C1N=CN2[C@@H]1O[C@H](COP(=O)([O-])[O-])[C@@H](OP(=O)([O-])[O-])[C@H]1O
- Chondroitin 4,6-bissulfate trisaccharide (MNXM167428; sabiorkM:28658)
- 3'-phosphoadenylyl sulfate (MNXM1104555; chebi:58339), C10H11N5O13P2S, charge -4, SMILES NC1=NC=NC2=C1N=CN2[C@@H]1O[C@H](COP(=O)([O-])OS(=O)(=O)[O-])[C@@H](OP(=O)([O-])[O-])[C@H]1O
- Chondroitin 4-sulfate trisaccharide (MNXM167429; sabiorkM:28659)

The same reaction in each source database:
- SABIO-RK: 3'-Phosphoadenylyl sulfate + Chondroitin 4-sulfate trisaccharide = Adenosine 3',5'-bisphosphate + Chondroitin 4,6-bissulfate trisaccharide

Names: N-acetylgalactosamine 4-sulfate 6-O-sulfotransferase
EC numbers: 2.8.2.33 (N-acetylgalactosamine 4-sulfate 6-O-sulfotransferase)
Source identifiers: SABIO-RK 13292
MetaNetX MNXR131919
